A compound

Properties
  Formula: C12H15AsN6OS2
  Exact mass: 397.9965
  Mol weight: 398.34

Name of this compound: Melarsoprol
KEGG compound C08001

Comment
  Same as: D00832

Cross-references
  CAS: 494-79-1
  PubChem: 10202
  ChEBI: 6729
  J-GLOBAL: J9.388B
